Equation: cyclohexane-1-carboxylate + succinyl-CoA = cyclohexane-1-carbonyl-CoA + succinate
Left side:
- cyclohexane-1-carboxylate [cyclohexanecarboxylate]: CHEBI:27804; formula C7H11O2, charge -1; SMILES O=C([O-])C1CCCCC1
- succinyl-CoA [succinyl-CoA(5−)]: CHEBI:57292; formula C25H35N7O19P3S, charge -5; SMILES CC(C)(COP(=O)([O-])OP(=O)([O-])OC[C@H]1O[C@@H](n2cnc3c(N)ncnc32)[C@H](O)[C@@H]1OP(=O)([O-])[O-])[C@@H](O)C(=O)NCCC(=O)NCCSC(=O)CCC(=O)[O-]
Right side:
- cyclohexane-1-carbonyl-CoA [cyclohexane-1-carbonyl-CoA(4−)]: CHEBI:76271; formula C28H42N7O17P3S, charge -4; SMILES CC(C)(COP(=O)([O-])OP(=O)([O-])OC[C@H]1O[C@@H](n2cnc3c(N)ncnc32)[C@H](O)[C@@H]1OP(=O)([O-])[O-])[C@@H](O)C(=O)NCCC(=O)NCCSC(=O)C1CCCCC1
- succinate [succinate(2−)]: CHEBI:30031; formula C4H4O4, charge -2; SMILES O=C([O-])CCC(=O)[O-]
Reaction SMILES (left to right): O=C([O-])C1CCCCC1.CC(C)(COP(=O)([O-])OP(=O)([O-])OC[C@H]1O[C@@H](N2C=NC3=C2N=CN=C3N)[C@H](O)[C@@H]1OP(=O)([O-])[O-])[C@@H](O)C(=O)NCCC(=O)NCCSC(=O)CCC(=O)[O-]>>CC(C)(COP(=O)([O-])OP(=O)([O-])OC[C@H]1O[C@@H](N2C=NC3=C2N=CN=C3N)[C@H](O)[C@@H]1OP(=O)([O-])[O-])[C@@H](O)C(=O)NCCC(=O)NCCSC(=O)C1CCCCC1.O=C([O-])CCC(=O)[O-]
Status: approved, chemically balanced.

Enzymes curated in Swiss-Prot (1 proteins, 1 organisms):
- Geobacter metallireducens (strain ATCC 53774 / DSM 7210 / GS-15): Gmet_3304 (Q39QF7; physiological direction left-to-right; experimental; PMID:25112478)

Literature: PMID:25112478

Enzyme classification: EC 2.3.1.315, succinyl-CoA:cyclohexane-1-carboxylate CoA transferase
Cross-references: MetaCyc RXN-24277
Rhea entry RHEA:79175.
